Anemia due to disorders of nucleotide metabolism
KEGG disease H00674
Category: Hematologic disease

Abnormalities in erythrocyte nucleotide metabolism are associated with hereditary nonspherocytic hemolytic anemia. Deficiencies of adenylate kinase and pyrimidine 5'-nucleotidase shorten the red cell lifespan.

Genes
* (AK) AK1 (adenylate kinase 1)
* (P5N) NT5C3A (5'-nucleotidase, cytosolic IIIA)

Pathways
* Purine metabolism (hsa00230)
* Pyrimidine metabolism (hsa00240)

Subgroups
* Adenylate kinase (AK) deficiency
* Pyrimidine 5'-nucleotidase (P5N) deficiency

Classification
* Human diseases in ICD-11 classification > 03 Diseases of the blood or blood-forming organs > Anaemias or other erythrocyte disorders > Haemolytic anaemias > Congenital haemolytic anaemia > 3A10  Hereditary haemolytic anaemia

Cross-references
* ICD-11: 3A10.Y
* MeSH: C567228 C564859
* OMIM: 612631 266120

References
* Lachant NA et al. Hereditary erythrocyte adenylate kinase deficiency: a defect of multiple phosphotransferases? Blood 77:2774-84 (1991) PMID:1646049 [AK1]
* Marinaki AM et al. Genetic basis of hemolytic anemia caused by pyrimidine 5' nucleotidase deficiency. Blood 97:3327-32 (2001) PMID:11369620 [NT5C3A]
* Jurecka A. Inborn errors of purine and pyrimidine metabolism. J Inherit Metab Dis 32:247-63 (2009) doi:10.1007/s10545-009-1094-z
